Organism: Danio rerio (Zebrafish) (Brachydanio rerio)

Member: tRNA (guanine-N(7)-)-methyltransferase, gene mettl1, UniProt Q5XJ57, EC 2.1.1.33, 2.1.1.-
  guanosine(46) in tRNA + S-adenosyl-L-methionine = N(7)-methylguanosine(46) in tRNA + S-adenosyl-L-homocysteine [RHEA:42708]
  a guanosine in mRNA + S-adenosyl-L-methionine => an N(7)-methylguanosine in mRNA + S-adenosyl-L-homocysteine [RHEA:60508]
  a guanosine in miRNA + S-adenosyl-L-methionine => an N(7)-methylguanosine in miRNA + S-adenosyl-L-homocysteine [RHEA:60512]
  Location: Nucleus
  Evidence for the pathway: by sequence model
Member: tRNA (guanine-N(7)-)-methyltransferase non-catalytic subunit wdr4, gene wdr4, UniProt A4IGH4
  Location: Nucleus
  Function: Non-catalytic component of the METTL1-WDR4 methyltransferase complex required for the formation of N(7)-methylguanine in a subset of RNA species, such as tRNAs, mRNAs and microRNAs (miRNAs). In the METTL1-WDR4 methyltransferase complex, wdr4 acts as a scaffold for tRNA-binding. Required for the formation of N(7)-methylguanine at position 46 (m7G46) in a large subset of tRNAs that contain the 5'-RAGGU-3' motif within the variable loop. M7G46 interacts with C13-G22 in the D-loop to stabilize tRNA tertiary structure and protect tRNAs from decay. Also required for the formation of N(7)-methylguanine at internal sites in a subset of mRNAs. Also required for methylation of a specific subset of miRNAs.
  Evidence for the pathway: by sequence model

Pathway: N(7)-methylguanine-tRNA biosynthesis (trna modification) in Danio rerio (Zebrafish) (Brachydanio rerio).
